HAL5 (SGD:S000003701)
Organism: Saccharomyces cerevisiae S288C
Type: Gene Ontology causal activity model

Annotated activities:
- HAL5 acts in positive regulation of endocytosis [mutant phenotype: PMID 32191698]
- HAL5 acts in intracellular protein localization [genetic interaction: PMID 21237705]
- HAL5 acts in intracellular monoatomic cation homeostasis [mutant phenotype: PMID 10207057]
- HAL5 has protein kinase activity [high throughput direct assay: PMID 16319894]
Other statements:
- HAL5 (located in plasma membrane) [direct assay: PMID 32191698]